Conversations between Wnt/Beta-catenin and MAPK signaling pathways
Mitogen-activated protein kinases and Wnt/β-catenin signaling. Rama Kamesh Bikkavilli, et al. Commun Integr Biol. 2009 Jan-Feb;2(1):46-49. PMC2649302, F3

Conversations between Wnt/β-catenin and MAPK signaling pathways. Wnt ligands apart from activating Wnt/β-catenin pathway also activate MAPK pathways. Wnts induce a strong activation of p38 MAPK and this activation is G-protein and Dishevelled dependent. Wnt-activated p38 MAPK regulates Wnt/β-catenin signalling by inactivating GSK3β kinase activity. Similarly, Wnt-induced JNK activation occurs through G-proteins, Dishevelleds, small molecular weight GTPases (RhoA, Rac1, Cdc42), MEKKs and MKKs. Activated JNK phosphorylates its prime substrate, c-Jun, that ultimately leads induction of planar cell polarity. The phosphorylated c-Jun may also translocate into the nucleus and along with nuclear Dishevelled regulates Lef/Tcf-sensitive gene transcription. ERKs are also activated by Wnt through Raf1/MEK/pERK pathway and induce cell proliferation. In addition, the activated ERKs may also translocate into the nucleus and regulate the Lef/Tcf-sensitive gene transcription.

Text mining of the figure suggests these Homo sapiens genes: LRP6, RHOA, RAC1, CDC42, GSK3B, CTNNB1, APC, RAF1
